EC 3.1.1.4: phospholipase A2 (BRENDA) (part 6 of 22)
Reaction: phosphatidylcholine + H2O = 1-acylglycerophosphocholine + a carboxylate
Expression in Homo sapiens: lipopolysaccharide has no effect on iPLA2 mRNA and does not induce expression of cPLA2-zeta. Lipopolysaccharide does not induce or enhance the release of any sPLA2s. Lipopolysaccharide neither enhances the sPLA2s GIID, GIIE, GIIF, GX and GXIIA constitutively expressed by macrophages nor induces the expression of GIB and GIII, which are undetectable in resting cells [Giannattasio 2009]; up-regulated (macrophages express the alpha isoform of group IV and group VIA cPLA2. Stimulation of macrophages with lipopolysaccharide for 24 hours induces on average a 7fold increase of cPLA2-alpha expression. GIIA is also upregulated by lipopolysaccharide. Both Mycobacterium tuberculosis purified protein derivative and lipopolysaccharide induce arachidonic acid mobilization via cPLA2-alpha in macrophages) [Giannattasio 2009]; down-regulated (unstimulated and low density lipoprotein-treated THP-1 cells fail to produce detectable levels of lp-PLA2. Inhibition of either phosphatidylinositol 3-kinase (by LY294002 and wortmannin) or p38 mitogen-activating protein kinase (by SB203580 and SB202190) completely blocks oxidized low density lipoprotein-induced lp-PLA2 expression. Neither platelet activating factor and lyso-platelet activating factor nor 1-palmitoyl-sn-glycerol-3-phosphocholine and high density lipoprotein can induce lp-PLA2 expression) [Wang 2010]; up-regulated (oxidized low density lipoprotein, and more specifically its unhydrolyzed oxidized phospholipids, upregulate lp-PLA2 expression in monocytes through the phosphatidylinositol 3-kinase and p38 mitogen-activating protein kinase pathway. Oxidized low density lipoprotein-treated cells produce lp-PLA2 mRNA in a concentration- and time-dependent manner. Oxidized high density lipoprotein can also induce lp-PLA2 expression) [Wang 2010]; up-regulated (Lp-PLA2 is highly expressed in the necrotic core of atherosclerotic lesions) [Garcia-Garcia 2009]; down-regulated (siRNA1 reduces the expression of cPLA2alpha) [Gubern 2008]; up-regulated (fetal bovine serum and serum starved conditions stimulate cPLA2alpha) [Gubern 2008]; down-regulated (IL-1beta-mediated induction of cPLA2 expression is abolished by either actinomycin D or cycloheximide in a concentration-dependent manner. SB202190 or SP600125 inhibit cPLA2 protein and mRNA expression induced by IL-1beta. Transfection with JNK2 siRNA or p300 siRNA blocks cPLA2 expression induced by IL-1beta. AACOCF3, U0126, SB202190, SP600125, or helenalin significantly inhibit IL-1beta-stimulated prostaglandin E2 synthesis linked to cPLA2 activity) [Lee 2010]
Expression in Homo sapiens: up-regulated (IL-1beta induces cPLA2 protein expression in a time-dependent manner with a maximal response within 16-24 h. IL-1beta also enhances cPLA2 mRNA accumulation in a time-dependent manner with a maximal response within 5 h. IL-1beta-induced cPLA2 expression requires ongoing transcription and translation. Association of p300 and histone H4 leads to cPLA2 gene transcription. In human tracheal smooth muscle cells, activation of MAPKs (p42/p44 MAPK and p38 MAPK), NF-kappaB, JNK1/2 an the co-activator p300 are essential for IL-1beta-induced cPLA2 expression and prostaglandin E2 secretion) [Lee 2010]; down-regulated (transfection with iPLA2 siRNA results in ca. 50% reduction in mRNA levels of iPLA2) [Ayilavarapu 2010]; up-regulated (iPLA2 mRNA expression is increased in neutrophils from people with diabetes and mediates superoxide generation) [Ayilavarapu 2010]
Localisation in Homo sapiens: cytoplasm [Dessen 1999, Larsson Forsell 1999, Rice 1998, Akiba 1998, Lamura 1997, Yang 1996, Rehfeldt 1993, Takayama 1991, Judson 2009, Schmidt 2010]; plasma membrane [Larsson Forsell 1999, Rehfeldt 1993]; secretory granule [Han 1998, Chen 1998]; microsome [Lamura 1997, Nevalainen 2010]; cytosol [Winstead 2000, Shin 2002, Stewart 2002, Hess 2007, Tian 2008, Hess 2008, Ghomashchi 2010, Duvernay 2015, Batchu 2016, Arnsmann 2017, Fisher 2018, Wang 2016, Movahedi Naini 2015, Mouchlis 2015, Althaus 2016]; membrane [Winstead 2000, Tian 2008, Aragao 2012]; membrane (after expression in Sf9, lung fibroblasts and HEK293 cells) [Stewart 2002]; extracellular (secretory phospholipase A2) [Pande 2006, Nemec 2006]; membrane (isozyme-specific membrane insertion of secretory phospholipase A2 is controlled by membrane fluidity and is necessary for the full activity of the enzyme, membrane anionic surface charge facilitates membrane Recruitment and ActiVity of hIBPLA2, overview) [Pande 2006]; membrane (hIBPLA2, structural and functional effects of tryptophans inserted into the membrane-binding and substrate-binding sites of human group IIA phospholipase A2, overview) [Nemec 2006]; extracellular (the enzyme is secreted) [Gora 2006, Baskakis 2008]; cytosol (isozyme cPLA2) [Moon 2007]; extracellular (isozyme sPLA2IB2) [Moon 2007]; extracellular (isozymes sPLA2-IIA, sPLA2-V, and sPLA2-X) [Moon 2007]; extracellular [Touaibia 2007]; extracellular (secreted PLA2) [Kim 2007]; cytosol (cPLA2-alpha is phosphorylated and translocated to the nucleus) [Ho 2009]; nucleus (cPLA2-alpha is phosphorylated and translocated to the nucleus) [Ho 2009]; extracellular (secretory phospholipase isozyme GV sPLA2) [Antonopoulou 2008]; intracellular (isozymes GIVA cPLA2 and GVIA iPLA2) [Antonopoulou 2008]; cytosol (cPLA2 isozymes of group IVA, IVB, IVC, IVD) [Burke 2009a]; extracellular (sPLA2 isozymes of groups X, IB, IIA, IIE, IIF, IID, IIi, V, and XII) [Burke 2009a]; lysosome (lysosomal PLA2 isozyme) [Burke 2009a]; membrane (binding of the GIVA PLA2 to the membrane is mediated through three mechanisms: Ca2+ mediated translocation, binding of secondary lipid messengers, and phosphorylation) [Burke 2009a]; membrane (GIVA phospholipase A2 associates with natural membranes in response to an increase in intracellular Ca2+ along with increases in certain lipid mediators, overview) [Burke 2008]; the isolated C2 domain binds a phospholipid membrane in the presence of Ca2+ in vitro [Burke 2008]
Localisation in Homo sapiens: p11 overexpression inhibits the Ca2+-induced perinuclear translocation of wild-type and mutant enzymes and the amino acid release by cPLA2alpha wild type, S727E, and S727T but not by S727A [Tian 2008]; membrane (calcium, phosphorylation at Ser505 and the putative phosphatidylinositol 4,5-bisphosphate binding site regulate translocation and arachidonic acid release, overview) [Tucker 2009]; extracellular (the group IIA enzyme is secreted) [Souza 2008]; phagosome (during phagocytosis, cPLA2alpha translocates to the phagosome. JNK regulates the translocation of cPLA2alpha to phagosomal membranes. Phosphorylation of cPLA2alpha is necessary for translocation) [Casas 2009]; membrane (iPLA2) [Ayilavarapu 2010]; cytosol (is located mainly in cytoplasm of unstimulated polymorphonuclear leukocytes) [Meliton 2010]; nuclear membrane (time-related phosphorylation and translocation of cytosolic gIVaPLA2 to the nucleus for polymorphonuclear leukocytes stimulated with IL-8/CXCL8 in concentration sufficient to cause upstream phosphorylation of MAPKs (ERK-1/2 and p38) and Akt/PKB) [Meliton 2010]; cytosol (GIVA PLA2) [Burke 2009c]; vesicle [Ghomashchi 2010]; lysosome [Hiraoka 2013]; cytosol (the enzyme colocalizes with NS4B and HCV replication complexes) [Xu 2012]; lysosome (and lysosomal-related organelles) [Fisher 2018]
Source tissue in Homo sapiens: bone marrow [Larsson Forsell 1999]; brain (iPLA2) [Larsson Forsell 1999]; heart [Larsson Forsell 1999, Chen 1998, Yang 1996]; leukocyte (peripheral blood) [Larsson Forsell 1999, Rice 1998, Chen 1998, Rehfeldt 1993]; prostate gland [Larsson Forsell 1999]; skeletal muscle [Larsson Forsell 1999]; spinal cord [Larsson Forsell 1999]; stomach [Larsson Forsell 1999]; testis [Larsson Forsell 1999]; thyroid gland [Larsson Forsell 1999]; trachea [Larsson Forsell 1999]; brain [Rice 1998, Yang 1996]; liver [Chen 1998, Akiba 1998]; lung [Chen 1998, Akiba 1998]; placenta [Chen 1998]; colonic mucosa [Lamura 1997]; pancreas [Han 1997, Franken 1992, Donne-Op den Kelder 1983, Qin 2004]; synovia [Kawauchi 1994]; cecum mucosa [Minami 1993]; colonic mucosa (ascending, transverse, descending, sigmoid colon) [Minami 1993]; ileal mucosa [Minami 1993]; serum [Hoffmann 1992]; platelet [Franken 1992, Takayama 1991]; lung (pulmonary secretions) [Sahu 1977]; U937 cell [Winstead 2000]; erythrocyte [Shin 2002]; astrocyte [Farooqui 2000]; cerebral cortex [Farooqui 2000]; blood platelet [Hess 2007, Fritsche 2008, Burke 2008, Tucker 2009, Hess 2008, Duvernay 2015, Arnsmann 2017]; the lipoprotein-associated phospholipase A2 is present in vulnerable plaque regions of blood vessels, it predominantly circulates as a constituent of LDL particles [Davis 2007]; macrophage [Zhang 2006]; mast cell [Zhang 2006]; monocyte [Zhang 2006]; T-lymphocyte [Zhang 2006]; THP-1 cell [Zhang 2006, Wang 2010]; human umbilical vein endothelial cell (i.e. HUVEC) [Ho 2009]; alveolar type II cell [Wu 2009]; blood platelet (group IVA PLA2 isozyme) [Burke 2009a]; brain (group IIE sPLA2) [Burke 2009a]; embryo (group IIF sPLA2) [Burke 2009a]; heart (group IIE and V sPLA2) [Burke 2009a]; leukocyte (group X sPLA2) [Burke 2009a]; lung (group V sPLA2) [Burke 2009a]; macrophage (group V sPLA2) [Burke 2009a]; neutrophil (group IVA PLA2 isozyme) [Burke 2009a]; pancreas (group IID sPLA2) [Burke 2009a]; spleen (group IID and X sPLA2) [Burke 2009a]; synovium [Burke 2009a]; testis (group IIC and IIF sPLA2) [Burke 2009a]; thymus (group X sPLA2) [Burke 2009a]; uterus (group IIE sPLA2) [Burke 2009a]; lung (broncho-alveolar lavage) [De Luca 2009]; HeLa cell [Judson 2009, Schmidt 2010]; colonic cancer cell (cPLA2-zeta2) [Giannattasio 2009]; HT-29 cell (cPLA2-zeta2) [Giannattasio 2009]; macrophage (primary lung macrophage, cPLA2-alpha and iPLA2. Contains the following sPLA2s: GXIIA, GIID, GIIE, GIIF, GX and GIIA. Only GX appears to be released to a limited extent. GIIE and GIIF are only present at the protein level and not on the mRNA level) [Giannattasio 2009]
Source tissue in Homo sapiens: macrophage (primary lung macrophage) [Barbayianni 2009]; cerebrospinal fluid [Chalbot 2009]; serum (sPLA2 activity relative to protein concentration is 2.5fold higher in serum than in lumbar cerebrospinal fluid) [Chalbot 2009]; inflammatory cell (Lp-PLA2, cells involved in atherogenesis) [Garcia-Garcia 2009]; Lp-PLA2 in pathologic intimal thickening plaques is nearly absent [Garcia-Garcia 2009]; myocardium (sPLA2 present in the limits of the infarcted myocardium) [Garcia-Garcia 2009]; synovial fluid [Dharmappa 2010]; pleural fluid [Dharmappa 2010]; embryonic kidney cell line [Gubern 2008]; neuroblastoma cell (SH-5YSY cell) [Gubern 2008]; tracheal smooth muscle cell [Lee 2010]; neutrophil (iPLA2) [Ayilavarapu 2010]; polymorphonuclear leukocyte [Meliton 2010]; blood platelet (GIVA PLA2) [Burke 2009c]; macrophage (GIVA PLA2 and GVIA PLA2) [Burke 2009c]; synovial fluid, GIIA PLA2 [Burke 2009c]; plasma (GVIIA PLA2) [Burke 2009c]; cardiac myxoma [Korotaeva 2010]; lung (high levels of expression of 1-CysPrx/aiPLA2) [Nevalainen 2010]; mesothelioma cell (high levels of expression of 1-CysPrx/aiPLA2) [Nevalainen 2010]; squamous cell carcinoma cell (high levels of expression of 1-CysPrx/aiPLA2) [Nevalainen 2010]; Lunet-Con1 cell [Xu 2012]
Post-translational modification in Homo sapiens: phosphoprotein (cPLA2-alpha is phosphorylated at Ser505, MAPK-dependent, and translocated to the nucleus) [Ho 2009]; phosphoprotein (the aiPLA2 is activated by phosphorylation, specifically at Thr177, through protein kinase C by about 75%, several active isoforms of Erk and p38 phosphorylate Prdx6 resulting in a 11fold increase in aiPLA2 activity) [Wu 2009]; glycoprotein (lysosomal isozyme) [Burke 2009a]; phosphoprotein (in group IVA PLA2, Ser505 and Ser727 are common phosphorylation sites in agonist-stimulated human platelets and HeLa cells, while Ser505, and Ser515 phosphorylation is found in vascular smooth muscle cells. Phosphorylation of group IVA PLA2 induces a 60fold increase in membrane affinity at 0.0025 mM Ca2+, and the conformational change causes tighter binding to the lipid surface) [Burke 2009a]; phosphoprotein (phosphorylation of Ser727 disrupts the inhibitory cPLA2alpha-annexin A2-p11 heterotetramer interaction, thereby activating cPLA2alpha, mechanism of regulation, overview) [Tian 2008]; phosphoprotein (calcium, phosphorylation at Ser505 and the putative phosphatidylinositol 4,5-bisphosphate binding site regulate translocation and arachidonic acid release, overview. Preparation of phosphorylated cPLA2alpha forms: cPLA2alpha-505P and cPLA2alpha-515P) [Tucker 2009]; glycoprotein (isoform LPLA2 contains four potential N-glycosylation sites. Single mutation at potential glycosylation sites N273, N289, or N398 partially reduces production of active enzyme. Single mutation at N99 and quadruple mutations at all four Asn sites results in a marked reduction of active LPLA2 and loss of active LPLA2, respectively) [Hiraoka 2013]
Variants in Homo sapiens: M20L (according the gapped-duplex method, using amber selection) [Franken 1992]; M8L (according the gapped-duplex method, using amber selection) [Franken 1992]; H48A (mutation has a serious effect on the structural integrity of the enzyme) [Edwards 2002]; H48N (0.2% catalytic activity) [Edwards 2002]; H48Q (2-4% catalytic activity) [Edwards 2002]; enzyme fragment lacking N-terminal 10 amino acids, binds to membranes with weaker affinity and at random orientation, while wild-type binds in a defined orientation. Mutant has about 100fold lower enzymatic activity and less conformational flexibility than wild-type [Qin 2004]; V3W (site-directed mutagenesis, mutant of human group IIA PLA2, structure comparison to isozyme human group IB PLA2) [Pande 2006]; F5W (site-directed mutagenesis, mutation of the substrate binding pocket leads to reduced enzyme activity, the inhibitory effect of the F5W mutation results from the high affinity of Trp for the membrane-water interface) [Nemec 2006]; V3W (site-directed mutagenesis, mutation of the membrane binding surface residue results in substantial enhancement of the enzyme activity, the stimulatory effect of the V3W mutation results from the high affinity of Trp for the membrane-water interface) [Nemec 2006]; H48Q (site-directed mutagenesis, inactive catalytic site mutant) [Gora 2006]; D47E (site-directed mutagenesis, inactive mutant) [Kim 2007]; D47K (site-directed mutagenesis, inactive mutant) [Kim 2007]; H46N (site-directed mutagenesis, inactive mutant) [Kim 2007]; Y50F (site-directed mutagenesis, inactive mutant) [Kim 2007]; T177A (the mutation of Thr177 abolishes protein phosphorylation and the increase in MAP kinase-mediated activity of the mutant) [Wu 2009]; T177E (the mutation of Thr177 abolishes protein phosphorylation and the increase in MAP kinase-mediated activity of the mutant) [Wu 2009]; S505E (site-directed mutagenesis) [Tian 2008]; S505E/S727A (site-directed mutagenesis) [Tian 2008]; S727A (mutation of the phosphorylation site Ser727 leading to a dephosphorylation-mimicking mutant, the mutant shows unaltered enzyme activity compared to the wild-type enzyme) [Tian 2008]; S727E (mutation of the phosphorylation site Ser727 leading to a phosphorylation-mimicking mutant, the mutant shows unaltered enzyme activity compared to the wild-type enzyme) [Tian 2008]; S727T (mutation of the phosphorylation site Ser727, S727T is as potently inhibited by annexin A2-p11 heterotetramer as the wild type cPLA2alpha, the mutant shows unaltered enzyme activity compared to the wild-type enzyme) [Tian 2008]
Variants in Homo sapiens: A206K (site-directed mutagenesis) [Tucker 2009]; D43N (site-directed mutagenesis) [Tucker 2009]; K488N/K543N/K544N (site-directed mutagenesis, the mutant shows 2fold increased activity compared to the wild-type enzyme) [Tucker 2009]; reconstitution of immortalized mouse lung fibroblasts lacking endogenous cPLA2alpha, IMLF-/-, with human wild-type and cPLA2alpha mutants, overview [Tucker 2009]; S505A (site-directed mutagenesis) [Tucker 2009]; S505A/S727A (site-directed mutagenesis) [Tucker 2009]; S505A/S727A/S515A (site-directed mutagenesis) [Tucker 2009]; S515A (site-directed mutagenesis) [Tucker 2009]; S727A (site-directed mutagenesis) [Tucker 2009]; expression of truncated enzyme lacking the N- and C-terminal hydrophobic segments. Truncated enzyme adsorbs to monolayers of L-alpha-1,2-dipalmitoyl-sn-glycero-3-phosphocholine, leading to hydrolysis of the monlayer [Methot 2008]; S505A (is not phosphorylated at Ser505) [Gubern 2008]; S505A (nonphosphorylatable mutant, does not translocate to the phagosomes) [Casas 2009]; S505E (behavior is similar to that of the wild-type. Mutant that mimics phosphorylation on Ser505, translocates to the phagosomes. Makes the enzyme refractory to JNK inhibition, translocating normally to phagosomal membranes) [Casas 2009]; C47S (the mutation results in the loss of peroxidase activity but acidic Ca2+-independent phospholipase A2 activity remains intact) [Nevalainen 2010]; S32A (the mutation abolishes acidic Ca2+-independent phospholipase A2 activity while the peroxidase activity remained unaffected) [Nevalainen 2010]; E89K (surface charge replacements, mutant shows increased activitiy at neutral pH, 2.3 times that of the wild-type enzyme at pH 7) [Qiu 2013]; R100E (surface charge replacements, mutant shows increased activitiy at neutral pH, 2.8, and times that of the wild-type enzyme at pH 7) [Qiu 2013]; R42E (surface charge replacements, mutant shows increased activitiy at neutral pH, 2.3times that of the wild-type enzyme at pH 7) [Qiu 2013]; D49K (suramin affinity is increased, inhibitory effect of suramin in relation to wild-type protein is enhanced) [Aragao 2012]; DELTAK57/R58 (suramin affinity is significantly increased) [Aragao 2012]; H48Q (inhibitory effect of suramin in relation to wild-type protein is enhanced) [Aragao 2012]; K116A (suramin affinity is increased, inhibitory effect of suramin in relation to wild-type protein is enhanced) [Aragao 2012]; K123A (suramin affinity is significantly reduced, inhibitory effect of suramin in relation to wild-type protein is reduced) [Aragao 2012]

References:
[Dessen 1999] Dessen, A.; Tang, J.; Schmidt, H.; Stahl, M.; Clark, J.D.; Seehra, J.; Somers, W.S. Crystal structure of human cytosolic Phospholipase A2 reveals a novel topology and catalytic mechanism (1999), Cell, 97, 349-360.
[Larsson Forsell 1999] Larsson Forsell, P.K.A.; Kennedy, B.P.; Claesson, H.E. The human calcium-independent phospholipase A2 gene (1999), Eur. J. Biochem., 262, 575-585.
[Rice 1998] Rice, S.Q.J.; Southan, C.; Boyd, H.F.; Terrett, J.A.; MacPhee, C.H.; Moores, K.; Gloger, I.S.; Tew, D.G. Expression, purification and characterization of a human serine-dependent phospholipase A2 with high specificity for oxidized phospholipids and platelet activating factor (1998), Biochem. J., 330, 1309-1315.
[Han 1998] Han, S.K.; Yoon, E.T.; Cho, W. Bacterial expression and characterization of human secretory class V phospholipase A2 (1998), Biochem. J., 331, 353-357.
[Chen 1998] Chen, D.; Dennis, E.A. Expression and characterization of human group V phospholipase A2 (1998), Biochim. Biophys. Acta, 1394, 57-64.
[Akiba 1998] Akiba, S.; Dodia, C.; Chen, X.; Fisher, A.B. Characterization of acidic Ca2+-independent phospholipase A2 of bovine lung (1998), Comp. Biochem. Physiol. B, 120, 393-404.
[Lamura 1997] Lamura, E.; Hillier, K.; Kinkaid, A.; Wilton, D. Compartmentalisation and characteristics of a Ca2+-dependent phospholipase A2 in human colon mucosa (1997), Biochem. Pharmacol., 53, 1323-1332.
[Han 1997] Han, S.K.; Lee, B.I.; Cho, W. Bacterial expression and characterisation of human pancreatic phospholipase A2 (1997), Biochim. Biophys. Acta, 1346, 185-192.
[Yang 1996] Yang, H.C.; Farooqui, A.A.; Horrocks, L.A. Characterization of plasmalogen-selective phospholipase A2 from bovine brain (1996), Adv. Exp. Med. Biol., 416, 309-313.
[Kawauchi 1994] Kawauchi, Y.; Takasaki, J.; Matsuura, Y.; Masuho, Y. Preparation and characterization of human rheumatoid arthritic synovial fluid phospholipase A2 produced by recombinant baculovirus-infected cells (1994), J. Biochem., 116, 82-87.
[Minami 1993] Minami, T.; Tojo, H.; Shinomura, Y.; Matsuzawa, Y.; Okamoto, M. Purification and characterization of a phospholipase A2 from human ileal mucosa (1993), Biochim. Biophys. Acta, 1170, 125-130.
[Rehfeldt 1993] Rehfeldt, W.; Resch, K.; Goppelt-Struebe, M. Cytosolic phospholipase A2 from human monocytic cells: characterization of substrate specificity and Ca2+-dependent membrane association (1993), Biochem. J., 293, 255-261.
[Hoffmann 1992] Hoffmann, G.E.; Schneider, E.; Brand, K.; Kozumplik, V.; Fateh-Moghadam, S. Characterization of a phospholipase A2 in human serum (1992), Eur. J. Clin. Chem. Clin. Biochem., 30, 111-117.
[Franken 1992] Franken, P.A.; van den Berg, L.; Huang, J.; Gunyuzlu, P.; Lugtigheid, R.B.; Verheij, H.M.; de Haas, G.H. Purification and characterization of a mutant human platelet phospholipase A2 expressed in Escherichia coli (1992), Eur. J. Biochem., 203, 89-98.
[Takayama 1991] Takayama, K.; Kudo, I.; Kim, D.K.; Nagata, K.; Nozawa, Y.; Inoue, K. Purification and characterization of human platelet phospholipase A2 which preferentially hydrolyzes an arachidonoyl residue (1991), FEBS Lett., 282, 326-330.
[Donne-Op den Kelder 1983] Donne-Op den Kelder, G.M.; de Haas, G.H.; Egmond, M.R. Localization of the second calcium ion binding site in porcine and equine phospholipase A2 (1983), Biochemistry, 22, 2470-2478.
[Sahu 1977] Sahu, S.; Lynn, W.S. Characterization of phospholipase A from pulmonary secretions of patients with alveolar proteinosis (1977), Biochim. Biophys. Acta, 489, 307-317.
[Edwards 2002] Edwards, S.H.; Thompson, D.; Baker, S.F.; Wood, S.P.; Wilton, D.C. The crystal structure of the H48Q active site mutant of human group IIA secreted phospholipase A2 at 1.5 A resolution provides an insight into the catalytic mechanism (2002), Biochemistry, 41, 15468-15476.
[Winstead 2000] Winstead, M.V.; Balsinde, J.; Dennis, E.A. Calcium-independent phospholipase A2: structure and function (2000), Biochim. Biophys. Acta, 1488, 28-39.
[Shin 2002] Shin, H.S.; Chin, M.R.; Kim, J.S.; Chung, J.H.; Ryu, C.K.; Jung, S.Y.; Kim, D.K. Purification and characterization of a cytosolic, 42-kDa and Ca2+-dependent phospholipase A2 from bovine red blood cells: its involvement in Ca2+-dependent release of arachidonic acid from mammalian red blood cells (2002), J. Biol. Chem., 277, 21086-21094.
[Stewart 2002] Stewart, A.; Ghosh, M.; Spencer, D.M.; Leslie, C.C. Enzymatic properties of human cytosolic phospholipase A2g (2002), J. Biol. Chem., 277, 29526-29536.
[Farooqui 2000] Farooqui, A.A.; Ong, W.Y.; Horrocks, L.A.; Farooqui, T. Brain cytosolic phospholipase A2: localization, role, and involvement in neurological diseases (2000), Neuroscientist, 6, 169-180.
[Qin 2004] Qin, S.; Pande, A.H.; Nemec, K.N.; Tatulian, S.A. The N-terminal alpha-helix of pancreatic phospholipase A2 determines productive-mode orientation of the enzyme at the membrane surface (2004), J. Mol. Biol., 344, 71-89.
[Pande 2006] Pande, A.H.; Qin, S.; Nemec, K.N.; He, X.; Tatulian, S.A. Isoform-specific membrane insertion of secretory phospholipase A2 and functional implications (2006), Biochemistry, 45, 12436-12447.
[Nemec 2006] Nemec, K.N.; Pande, A.H.; Qin, S.; Bieber Urbauer, R.J.; Tan, S.; Moe, D.; Tatulian, S.A. Structural and functional effects of tryptophans inserted into the membrane-binding and substrate-binding sites of human group IIA phospholipase A2 (2006), Biochemistry, 45, 12448-12460.
[Gora 2006] Gora, S.; Lambeau, G.; Bollinger, J.G.; Gelb, M.; Ninio, E.; Karabina, S. The proinflammatory mediator Platelet Activating Factor is an effective substrate for human group X secreted phospholipase A2 (2006), Biochim. Biophys. Acta, 1761, 1093-1099.
[Hess 2007] Hess, M.; Schulze Elfringhoff, A.; Lehr, M. 1-(5-Carboxy- and 5-carbamoylindol-1-yl)propan-2-ones as inhibitors of human cytosolic phospholipase A2alpha: bioisosteric replacement of the carboxylic acid and carboxamide moiety (2007), Bioorg. Med. Chem., 15, 2883-2891.
[Moon 2007] Moon, T.C.; Quan, Z.; Kim, J.; Kim, H.P.; Kudo, I.; Murakami, M.; Park, H.; Chang, H.W. Inhibitory effect of synthetic C-C biflavones on various phospholipase A2s activity (2007), Bioorg. Med. Chem., 15, 7138-7143.
[Davis 2007] Davis, B.; Koster, G.; Douet, L.J.; Scigelova, M.; Woffendin, G.; Ward, J.M.; Smith, A.; Humphres, J.; Burnand, K.G.; Macphee, C.H.; Postle, A.D. Electrospray ionization mass spectrometry identifies substrates and products of lipoprotein-associated phospholipase A2 in oxidized human low density lipoprotein (2007), J. Biol. Chem., 283, 6428-6437.
[Touaibia 2007] Touaibia, M.; Djimde, A.; Cao, F.; Boilard, E.; Bezzine, S.; Lambeau, G.; Redeuilh, C.; Lamouri, A.; Massicot, F.; Chau, F.; Dong, C.Z.; Heymans, F. Inhibition of secreted phospholipase A2. 4-glycerol derivatives of 4,5-dihydro-3-(4-tetradecyloxybenzyl)-1,2,4-4H-oxadiazol-5-one with broad activities (2007), J. Med. Chem., 50, 1618-1626.
[Kim 2007] Kim, J.O.; Chakrabarti, B.K.; Guha-Niyogi, A.; Louder, M.K.; Mascola, J.R.; Ganesh, L.; Nabel, G.J. Lysis of human immunodeficiency virus type 1 by a specific secreted human phospholipase A2 (2007), J. Virol., 81, 1444-1450.
[Zhang 2006] Zhang, F.; Wang, Y. Cloning, expression, and purification of lipoprotein-associated phospholipase A2 in Pichia pastoris (2006), Mol. Biotechnol., 33, 29-36.
[Ho 2009] Ho, T.C.; Chen, S.L.; Yang, Y.C.; Lo, T.H.; Hsieh, J.W.; Cheng, H.C.; Tsao, Y.P. Cytosolic phospholipase A2-alpha is an early apoptotic activator in PEDF-induced endothelial cell apoptosis (2009), Am. J. Physiol. Cell Physiol., 296, C273-C284.
[Wu 2009] Wu, Y.; Feinstein, S.I.; Manevich, Y.; Chowdhury, I.; Pak, J.H.; Kazi, A.; Dodia, C.; Speicher, D.W.; Fisher, A.B. Mitrogen-activated protein kinase-mediated phosphorylation of peroxiredoxin 6 regulates its phospholipase A2 activity (2009), Biochem. J., 419, 669-679.
[Antonopoulou 2008] Antonopoulou, G.; Barbayianni, E.; Magrioti, V.; Cotton, N.; Stephens, D.; Constantinou-Kokotou, V.; Dennis, E.A.; Kokotos, G. Structure-activity relationships of natural and non-natural amino acid-based amide and 2-oxoamide inhibitors of human phospholipase A2 enzymes (2008), Bioorg. Med. Chem., 16, 10257-10269.
[Fritsche 2008] Fritsche, A.; Elfringhoff, A.S.; Fabian, J.; Lehr, M. 1-(2-Carboxyindol-5-yloxy)propan-2-ones as inhibitors of human cytosolic phospholipase A2alpha: synthesis, biological activity, metabolic stability, and solubility (2008), Bioorg. Med. Chem., 16, 3489-3500.
[Burke 2009a] Burke, J.E.; Dennis, E.A. Phospholipase A2 biochemistry (2009), Cardiovasc. Drugs Ther., 23, 49-59.
[De Luca 2009] De Luca, D.; Minucci, A.; Zecca, E.; Piastra, M.; Pietrini, D.; Carnielli, V.P.; Zuppi, C.; Tridente, A.; Conti, G.; Capoluongo, E.D. Bile acids cause secretory phospholipase A2 activity enhancement, revertible by exogenous surfactant administration (2009), Intensive Care Med., 35, 321-326.
[Burke 2008] Burke, J.E.; Hsu, Y.H.; Deems, R.A.; Li, S.; Woods, V.L.; Dennis, E.A. A phospholipid substrate molecule residing in the membrane surface mediates opening of the lid region in group IVA cytosolic phospholipase A2 (2008), J. Biol. Chem., 283, 31227-31236.
[Tian 2008] Tian, W.; Wijewickrama, G.T.; Kim, J.H.; Das, S.; Tun, M.P.; Gokhale, N.; Jung, J.W.; Kim, K.P.; Cho, W. Mechanism of regulation of group IVA phospholipase A2 activity by Ser727 phosphorylation (2008), J. Biol. Chem., 283, 3960-3971.
[Tucker 2009] Tucker, D.E.; Ghosh, M.; Ghomashchi, F.; Loper, R.; Suram, S.; St John, B.; Girotti, M.; Bollinger, J.G.; Gelb, M.H.; Leslie, C.C. Role of phosphorylation and basic residues in the catalytic domain of cytosolic phospholipase A2alpha in regulating interfacial kinetics and binding and cellular function (2009), J. Biol. Chem., 284, 9596-9611.
[Hess 2008] Hess, M.; Schulze Elfringhoff, A.; Lehr, M. Design and synthesis of 3-pyrrol-3-yl-3H-isobenzofuran-1-ones as inhibitors of human cytosolic phospholipase A2alpha (2008), J. Enzyme Inhib. Med. Chem., 23, 946-957.
[Baskakis 2008] Baskakis, C.; Magrioti, V.; Cotton, N.; Stephens, D.; Constantinou-Kokotou, V.; Dennis, E.A.; Kokotos, G. Synthesis of polyfluoro ketones for selective inhibition of human phospholipase A2 enzymes (2008), J. Med. Chem., 51, 8027-8037.
[Souza 2008] Souza, A.D.; Rodrigues-Filho, E.; Souza, A.Q.; Pereira, J.O.; Calgarotto, A.K.; Maso, V.; Marangoni, S.; Da Silva, S.L. Koninginins, phospholipase A2 inhibitors from endophytic fungus Trichoderma koningii (2008), Toxicon, 51, 240-250.
[Methot 2008] Methot, M.; Demers, E.; Bussieres, S.; Desbat, B.; Breton, R.; Salesse, C. Phospholipid monolayer hydrolysis by cytosolic phospholipase A2 gamma and lecithin retinol acyl transferase (2008), Colloids Surf. A Physicochem. Eng. Asp., 321, 147-150.
[Judson 2009] Judson, B.L.; Brown, W.J. Assembly of an intact Golgi complex requires phospholipase A2 (PLA2) activity, membrane tubules, and dynein-mediated microtubule transport (2009), Biochem. Biophys. Res. Commun., 389, 473-477.
[Giannattasio 2009] Giannattasio, G.; Lai, Y.; Granata, F.; Mounier, C.M.; Nallan, L.; Oslund, R.; Leslie, C.C.; Marone, G.; Lambeau, G.; Gelb, M.H.; Triggiani, M. Expression of phospholipases A2 in primary human lung macrophages: role of cytosolic phospholipase A2-alpha in arachidonic acid release and platelet activating factor synthesis (2009), Biochim. Biophys. Acta, 1791, 92-102.
[Barbayianni 2009] Barbayianni, E.; Stephens, D.; Grkovich, A.; Magrioti, V.; Hsu, Y.H.; Dolatzas, P.; Kalogiannidis, D.; Dennis, E.A.; Kokotos, G. 2-Oxoamide inhibitors of phospholipase A2 activity and cellular arachidonate release based on dipeptides and pseudodipeptides (2009), Bioorg. Med. Chem., 17, 4833-4843.
[Wang 2010] Wang, W.Y.; Li, J.; Yang, D.; Xu, W.; Zha, R.P.; Wang, Y.P. OxLDL stimulates lipoprotein-associated phospholipase A2 expression in THP-1 monocytes via PI3K and p38 MAPK pathways (2010), Cardiovasc. Res., 85, 845-852.
[Chalbot 2009] Chalbot, S.; Zetterberg, H.; Blennow, K.; Fladby, T.; Grundke-Iqbal, I.; Iqbal, K. Cerebrospinal fluid secretory Ca2+-dependent phospholipase A2 activity is increased in Alzheimer disease (2009), Clin. Chem., 55, 2171-2179.
[Garcia-Garcia 2009] Garcia-Garcia, H.M.; Serruys, P.W. Phospholipase A2 inhibitors (2009), Curr. Opin. Lipidol., 20, 327-332.
[Dharmappa 2010] Dharmappa, K.K.; Mohamed, R.; Shivaprasad, H.V.; Vishwanath, B.S. Genistein, a potent inhibitor of secretory phospholipase A2: a new insight in down regulation of inflammation (2010), Inflammopharmacology, 18, 25-31.
[Gubern 2008] Gubern, A.; Casas, J.; Barcelo-Torns, M.; Barneda, D.; de la Rosa, X.; Masgrau, R.; Picatoste, F.; Balsinde, J.; Balboa, M.A.; Claro, E. Group IVA phospholipase A2 is necessary for the biogenesis of lipid droplets (2008), J. Biol. Chem., 283, 27369-27382.
[Lee 2010] Lee, C.W.; Lee, I.T.; Lin, C.C.; Lee, H.C.; Lin, W.N.; Yang, C.M. Activation and induction of cytosolic phospholipase A2 by IL-1beta in human tracheal smooth muscle cells: role of MAPKs/p300 and NF-kappaB (2010), J. Cell. Biochem., 109, 1045-1056.
[Casas 2009] Casas, J.; Meana, C.; Esquinas, E.; Valdearcos, M.; Pindado, J.; Balsinde, J.; Balboa, M.A. Requirement of JNK-mediated phosphorylation for translocation of group IVA phospholipase A2 to phagosomes in human macrophages (2009), J. Immunol., 183, 2767-2774.
[Ayilavarapu 2010] Ayilavarapu, S.; Kantarci, A.; Fredman, G.; Turkoglu, O.; Omori, K.; Liu, H.; Iwata, T.; Yagi, M.; Hasturk, H.; Van Dyke, T.E. Diabetes-induced oxidative stress is mediated by Ca2+-independent phospholipase A2 in neutrophils (2010), J. Immunol., 184, 1507-1515.
[Meliton 2010] Meliton, A.Y.; Munoz, N.M.; Meliton, L.N.; Binder, D.C.; Osan, C.M.; Zhu, X.; Dudek, S.M.; Leff, A.R. Cytosolic group IVa phospholipase A2 mediates IL-8/CXCL8-induced transmigration of human polymorphonuclear leukocytes in vitro (2010), J. Inflamm., 7, 14.
[Burke 2009c] Burke, J.; Dennis, E. Phospholipase A2 structure/function, mechanism, and signaling (2009), J. Lipid Res., 50 Suppl, S237-S242.
[Korotaeva 2010] Korotaeva, A.A.; Samoilova, E.V.; Piksina, G.F.; Prokazova, N.V. Oxidized phosphatidylcholine stimulates activity of secretory phospholipase A2 group IIA and abolishes sphingomyelin-induced inhibition of the enzyme (2010), Prostaglandins Other Lipid Mediat., 91, 38-41.
[Nevalainen 2010] Nevalainen, T.J. 1-Cysteine peroxiredoxin: A dual-function enzyme with peroxidase and acidic Ca2+-independent phospholipase A2 activities (2010), Biochimie, 92, 638-644.
[Ghomashchi 2010] Ghomashchi, F.; Naika, G.S.; Bollinger, J.G.; Aloulou, A.; Lehr, M.; Leslie, C.C.; Gelb, M.H. Interfacial kinetic and binding properties of mammalian group IVB phospholipase A2 (cPLA2beta) and comparison with the other cPLA2 isoforms (2010), J. Biol. Chem., 285, 36100-36111.
[Schmidt 2010] Schmidt, J.A.; Kalkofen, D.N.; Donovan, K.W.; Brown, W.J. A role for phospholipase A2 activity in membrane tubule formation and TGN trafficking (2010), Traffic, 11, 1530-1536.
[Qiu 2013] Qiu, S.; Lai, L. Tailoring the pH dependence of human non-pancreatic secretory phospholipase A2 by engineering surface charges (2013), Appl. Biochem. Biotechnol., 171, 1454-1464.
[Aragao 2012] Aragao, E.A.; Vieira, D.S.; Chioato, L.; Ferreira, T.L.; Lourenzoni, M.R.; Silva, S.R.; Ward, R.J. Characterization of suramin binding sites on the human group IIA secreted phospholipase A2 by site-directed mutagenesis and molecular dynamics simulation (2012), Arch. Biochem. Biophys., 519, 17-22.
[Hiraoka 2013] Hiraoka, M.; Okamoto, K.; Ohguro, H.; Abe, A. Role of N-glycosylation of human lysosomal phospholipase A2 for the formation of catalytically active enzyme (2013), J. Lipid Res., 54, 3098-3105.
[Xu 2012] Xu, S.; Pei, R.; Guo, M.; Han, Q.; Lai, J.; Wang, Y.; Wu, C.; Zhou, Y.; Lu, M.; Chen, X. Cytosolic phospholipase A2 gamma is involved in hepatitis C virus replication and assembly (2012), J. Virol., 86, 13025-13037.
[Duvernay 2015] Duvernay, M.T.; Matafonov, A.; Lindsley, C.W.; Hamm, H.E. Platelet lipidomic profiling novel insight into cytosolic phospholipase A2alpha activity and its role in human platelet activation (2015), Biochemistry, 54, 5578-5588 .
[Batchu 2016] Batchu, K.C.; Haenninen, S.; Jha, S.K.; Jeltsch, M.; Somerharju, P. Factors regulating the substrate specificity of cytosolic phospholipase A2-alpha in vitro (2016), Biochim. Biophys. Acta, 1861, 1597-1604 .
[Arnsmann 2017] Arnsmann, M.; Hanekamp, W.; Elfringhoff, A.S.; Lehr, M. Structure-activity relationship studies on 1-(2-oxopropyl)indole-5-carboxylic acids acting as inhibitors of cytosolic phospholipase A2. Effect of substituents at the indole 3-position on activity, solubility, and metabolic stability (2017), Eur. J. Med. Chem., 125, 1107-1114 .
[Fisher 2018] Fisher, A.B. The phospholipase A2 activity of peroxiredoxin 6 (2018), J. Lipid Res., 59, 1132-1147 .
[Wang 2016] Wang, H.; Klein, M.G.; Snell, G.; Lane, W.; Zou, H.; Levin, I.; Li, K.; Sang, B.C. Structure of human GIVD cytosolic phospholipase A2 reveals insights into substrate recognition (2016), J. Mol. Biol., 428, 2769-2779 .
[Movahedi Naini 2015] Movahedi Naini, S.; Sheridan, A.M.; Force, T.; Shah, J.V.; Bonventre, J.V. Group IVA cytosolic phospholipase A2 regulates the G2-to-M transition by modulating the activity of tumor suppressor SIRT2 (2015), Mol. Cell. Biol., 35, 3768-3784 .
[Mouchlis 2015] Mouchlis, V.D.; Bucher, D.; McCammon, J.A.; Dennis, E.A. Membranes serve as allosteric activators of phospholipase A2, enabling it to extract, bind, and hydrolyze phospholipid substrates (2015), Proc. Natl. Acad. Sci. USA, 112, E516-E525 .
[Althaus 2016] Althaus, J.; Hake, T.; Hanekamp, W.; Lehr, M. 1-(5-Carboxyindazol-1-yl)propan-2-ones as dual inhibitors of cytosolic phospholipase A2? and fatty acid amide hydrolase bioisosteric replacement of the carboxylic acid moiety (2016), J. Enzyme Inhib. Med. Chem., 31, 131-140 .